# staphylopine/pseudopaline/yersinopine dehydrogenase
KEGG ortholog K23122
Symbol: cntM
EC: 1.5.1.52, 1.5.1.58, 1.5.1.-

Reactions catalysed
- Staphylopine + NADP+ + H2O <=> (2S)-2-Amino-4-{[(1R)-1-carboxy-2-(1H-imidazol-4-yl)ethyl]amino}butanoate + Pyruvate + NADPH + H+ (R12237)
- Pseudopaline + NADP+ + H2O <=> N-[(3S)-3-Amino-3-carboxypropyl]-L-histidine + 2-Oxoglutarate + NADPH + H+ (R13703)

Pathways
- D-Amino acid metabolism (map00470)
- Metabolic pathways (map01100)

Modules
- Staphylopine biosynthesis, L-histidine => staphylopine (M00949)

Functional classification
- Enzymes > 1. Oxidoreductases > 1.5  Acting on the CH-NH group of donors > 1.5.1  With NAD+ or NADP+ as acceptor > 1.5.1.52  staphylopine dehydrogenase
- Enzymes > 1. Oxidoreductases > 1.5  Acting on the CH-NH group of donors > 1.5.1  With NAD+ or NADP+ as acceptor > 1.5.1.58  pseudopaline dehydrogenase

Genes in model organisms
- Pseudomonas aeruginosa PAO1: PA4835

Cross-references
- COG: COG4408

References
- Ghssein G et al. Biosynthesis of a broad-spectrum nicotianamine-like metallophore in Staphylococcus aureus. Science 352:1105-9 (2016) doi:10.1126/science.aaf1018
- McFarlane JS and Lamb AL. Biosynthesis of an Opine Metallophore by Pseudomonas aeruginosa. Biochemistry 56:5967-5971 (2017) doi:10.1021/acs.biochem.7b00804
- McFarlane JS et al. Staphylopine, pseudopaline, and yersinopine dehydrogenases: A structural and kinetic analysis of a new functional class of opine dehydrogenase. J Biol Chem 293:8009-8019 (2018) doi:10.1074/jbc.RA118.002007
